MNXR196305: trans,octacis-decaprenylphospho-beta-D-arabinofuranose:NAD+ 2-oxidoreductase

Reaction: NADH (MNXM10) + trans,octacis-Decaprenylphospho-beta-D-erythro-pentofuranosid-2-ulose (MNXM1364642) + H(+) (MNXM1) = trans,octacis-Decaprenylphospho-beta-D-arabinofuranose (MNXM1372586) + NAD(+) (MNXM8)
Mass and charge balanced.
EC numbers: 1.1.1.333 (decaprenylphospho-beta-D-erythro-pentofuranosid-2-ulose 2-reductase)

The same reaction in each source database:
- KEGG R10113 (trans,octacis-decaprenylphospho-beta-D-arabinofuranose:NAD+ 2-oxidoreductase): trans,octacis-Decaprenylphospho-beta-D-arabinofuranose + NAD+ <=> trans,octacis-Decaprenylphospho-beta-D-erythro-pentofuranosid-2-ulose + NADH + H+
